# C1b-C1x:C2b+O2b+*+*-*+*+C1z+C1z:*-*; C2b-C1y:*-C1z:C1b+C2c-C1x+C1y; C2b-C1y:*-C1z:C1b+C2c-C1x+C1z; C2b-C1z:C1b+*+*+*-*+C1y+C1y+O1a:C2c-C1z; C2c-C1y:*-*:C1a+C1b+C2b-C1a+C1x+C1y; C2c-C1z:*-C1x:C1a+C1a+C2b-C1a+C1a+C1y; C2c-C1z:*-C1x:C1a+C1b+C2b-C1a+C1x+C1z
KEGG reaction class RC02592 (atom-type changes at the reaction centre, the different atoms and the matched atoms)

Substrate-product pairs:
* trans,trans-Farnesyl diphosphate / Presilphiperfolan-8beta-ol

Reactions:
* trans,trans-Farnesyl diphosphate + H2O <=> Presilphiperfolan-8beta-ol + Diphosphate (R09630)
